Relations of Homo sapiens OR4D1 in Comparative Toxicogenomics Database, through Pathway Commons
Gene-to-gene relations here were derived automatically, often by joining two papers through a shared chemical. They need not mean that one gene acts on the other.

OR4D1 has its state changed by CXCL8 [PMID 25435355, 28238931]; HSPA1A [PMID 25435355, 31730894].
OR4D1 is affected by aflatoxin B1 [PMID 27153756]; benzo[a]pyrene [PMID 25435355, 27901495]; cadmium atom [PMID 35301059]; crocidolite asbestos [PMID 17331233]; malathion [PMID 37047231]; paracetamol [PMID 22230336].